CBX7 (chromobox homolog 7)
Signalling relations curated in SPIKE. Organism: Homo sapiens.

- Member of: PRC1 (complex)
- Upstream: MIR421 inhibits (-) CBX7. Western blot [Jiang 2010, PMID 19802518]
- Interacts with: BMI1 (IP) [PMID 17332741]; CBX8 (IP) [PMID 17332741]